C1c-C4a:C8y-*:C1a+O1a-C1a+O4a
KEGG reaction class RC00375 (atom-type changes at the reaction centre, the different atoms and the matched atoms)

Substrate-product pairs:
- Acetaldehyde / 2-(alpha-Hydroxyethyl)thiamine diphosphate

Reactions:
- Acetaldehyde + Thiamin diphosphate <=> 2-(alpha-Hydroxyethyl)thiamine diphosphate (R00755)

Pathways:
- Glycolysis / Gluconeogenesis (rn00010)
- Metabolic pathways (rn01100)

Orthologs:
- pyruvate decarboxylase [EC:4.1.1.1] (K01568)
